CCL4: pathway-derived functional interactions
Reactome functional interaction network. Organism: Homo sapiens.

CCL4 acts on [activation] HRAS.
CCL4 is acted on by [activation] GRK2, PPARA.
CCL4 is acted on by [expression control] CEBPB, NFKB1.
CCL4 is functionally linked, without direction, to [same complex, same reaction] ADRB2, CHRM1, MAP2K1.
CCL4 is functionally linked, without direction, to [same complex, shared input] ACKR2, ADRA1B, AGTR2, AP2M1, CCR3, CCR5, CDK4, CXCR4, GNAI1, GNAI2, GNAI3, GNAQ, GNAS, GNAT3, GNB1, GNG2, GNGT1, HCK, HEL-S-105, HTR2C, MAP2K2, NHERF1, P2RY2, PRKAR1A, PRKAR2A, PRKAR2B, PTGER1, RAF1.
CCL4 is functionally linked, without direction, to [same complex] CCR1, MAPK3.
CCL4 is functionally linked, without direction, to [shared input] CF, TUB.
CCL4 is inhibited by (-) [inhibition] GPSM1, GPSM3.